Category: chemokine_receptor
Organism: Homo sapiens
Source: Baccin2019, subclass

Members (26):
ACKR2, ACKR3, ACKR4, CCR1, CCR10, CCR2, CCR3, CCR4, CCR5, CCR6, CCR7, CCR8, CCR9, CCRL2, CX3CR1, CXCR1, CXCR2, CXCR3, CXCR5, CXCR6, LDLR, PROCR, SDC2, SDC4, THBD, XCR1